L-methionine biosynthesis via de novo pathway in Bacillus cereus (strain 03BB102)

Class: Amino-acid biosynthesis

Sub-pathway: L-methionine from L-homocysteine (MetE route)
Step 1 of 1: 5-methyltetrahydropteroyltriglutamate--homocysteine methyltransferase, gene metE (BCA_4112), UniProt C1EQ20, EC 2.1.1.14
  5-methyltetrahydropteroyltri-L-glutamate + L-homocysteine = tetrahydropteroyltri-L-glutamate + L-methionine [RHEA:21196]
  Cofactors: Zn(2+)
  Evidence for the pathway: by sequence model

Sub-pathway: O-acetyl-L-homoserine from L-homoserine
Step 1 of 1: Homoserine O-acetyltransferase, gene metAA (BCA_5557), UniProt C1EQ75, EC 2.3.1.31
  L-homoserine + acetyl-CoA = O-acetyl-L-homoserine + CoA [RHEA:13701]
  Location: Cytoplasm
  Function: Transfers an acetyl group from acetyl-CoA to L-homoserine, forming acetyl-L-homoserine.
  Evidence for the pathway: by sequence model
